Drug: Leniolisib (USAN/INN)
KEGG drug D11158

Properties:
Formula: C21H25F3N6O2
Exact mass: 450.1991
Mol weight: 450.46

Efficacy:
Immunomodulator, Phosphatidylinositol 3-kinase inhibitor

Targets:
PIK3C

Pathways of the targets:
Inositol phosphate metabolism (hsa00562)
PI3K-Akt signaling pathway (hsa04151)

Metabolism:
Enzyme: CYP3A4

Class:
Antineoplastic
DG03139  PI3K inhibitor
Metabolizing enzyme substrate
DG01633  CYP3A/CYP3A4 substrate
DG02913  CYP3A4 substrate

Classification:
Anatomical Therapeutic Chemical (ATC) classification > L ANTINEOPLASTIC AND IMMUNOMODULATING AGENTS > L03 IMMUNOSTIMULANTS > L03A IMMUNOSTIMULANTS > L03AX Other immunostimulants > L03AX22 Leniolisib
Drug groups > Antineoplastic > DG03139  PI3K inhibitor > DG02927  Leniolisib
Drug groups > Metabolizing enzyme substrate > DG01633  CYP3A/CYP3A4 substrate > DG02913  CYP3A4 substrate > DG02927  Leniolisib
Target-based classification of drugs > Enzymes > Transferases (EC2) > Phosphotransferase > PIK3C
Drug metabolizing enzymes and transporters [br08309.html] > Drug metabolizing enzymes

Comment:
Treatment of APDS, lymphadenopathy and immunodeficiency
ATC code: L03AX22
Chemical structure group: DG02927
Product (DG02927): D11159<JP/US>

Cross-references:
CAS: 1354690-24-6
PubChem: 376219082
ChEBI: 229649
PDB-CCD: 9NQ[PDBj]
